Dihydrofolate reductase (folA, b0048, UniProt P0ABQ4)

Organism: Escherichia coli K-12 MG1655
EC: 1.5.1.3
General function: Involved in dihydrofolate reductase activity
Specific function: Key enzyme in folate metabolism. Catalyzes an essential reaction for de novo glycine and purine synthesis, and for DNA precursor synthesis

Reactions:
Dihydrofolic acid + NADP => Folic acid + NADPH + Hydrogen ion
Dihydrofolic acid + NADPH + Hydrogen ion => Tetrahydrofolic acid + NADP
7,8-dihydrofolate monoglutamate + Hydrogen ion + NADPH + Dihydrofolic acid => NADP + Tetrahydrofolic acid
Folic acid + 2 NADPH + 2 Hydrogen ion => Tetrahydrofolic acid + 2 NADP

Metabolites:
Dihydrofolic acid; Folic acid; Hydrogen ion; NAD; NADH; NADP; NADPH; Tetrahydrofolic acid

Gene Ontology:
Function: binding; catalytic activity; dihydrofolate reductase activity; NADP or NADPH binding; nucleotide binding; oxidoreductase activity; oxidoreductase activity, acting on the CH-NH group of donors; oxidoreductase activity, acting on the CH-NH group of donors, NAD or NADP as acceptor
Process: cellular amino acid and derivative metabolic process; cellular amino acid metabolic process; cellular metabolic process; cellular nitrogen compound metabolic process; glycine biosynthetic process; glycine metabolic process; metabolic process; nitrogen compound metabolic process; nucleobase, nucleoside and nucleotide metabolic process; nucleobase, nucleoside, nucleotide and nucleic acid metabolic process; nucleoside phosphate metabolic process; nucleotide biosynthetic process; nucleotide metabolic process; oxidation reduction; serine family amino acid metabolic process

References:
PMID 7007370, PMID 19374017, PMID 17130456, PMID 350268, PMID 9278503, PMID 1998681, PMID 2185835, PMID 6815179, PMID 3549289, PMID 16738553, PMID 16510443, PMID 8679526, PMID 7873554, PMID 9012674, PMID 6159575, PMID 320005, PMID 17125251, PMID 1630901